acetyl-CoA:UDP-4-amino-4,6-dideoxy-N-acetyl-alpha-D-glucosamine N-acetyltransferase
KEGG reaction R10099
Also called: acetyl-CoA:UDP-2-acetamido-4-amino-2,4,6-trideoxyglucose 4-N-acetyltransferase

Equation:
UDP-2-acetamido-4-amino-2,4,6-trideoxy-alpha-D-glucose + Acetyl-CoA <=> UDP-N,N'-diacetylbacillosamine + CoA

Compounds:
  CoA (C00010, C21H36N7O16P3S)
  Acetyl-CoA (C00024, C23H38N7O17P3S)
  UDP-2-acetamido-4-amino-2,4,6-trideoxy-alpha-D-glucose (C04630, C17H28N4O15P2)
  UDP-N,N'-diacetylbacillosamine (C20357, C19H30N4O16P2)

Substrate-product pairs:
  CoA / Acetyl-CoA (RC00004)
  UDP-2-acetamido-4-amino-2,4,6-trideoxy-alpha-D-glucose / UDP-N,N'-diacetylbacillosamine (RC00166)

Pathways:
  Biosynthesis of various nucleotide sugars (map00541)
  Metabolic pathways (map01100)
  Biosynthesis of nucleotide sugars (map01250)

Modules:
  UDP-BacNAc4NAc biosynthesis, UDP-GlcNAc => UDP-BacNAc4NAc (M01010)

Enzymes:
  UDP-N-acetylbacillosamine N-acetyltransferase (EC 2.3.1.203)

Orthologs:
  UDP-N-acetylbacillosamine N-acetyltransferase (pglD, K15913)

Cross-references:
  RHEA: 34162
